Ipo4: innate immunity interactions
Curated in InnateDB. Organism: Mus musculus.

- Eed physically associates with Ipo4 (physical association). coimmunoprecipitation, stem cell, embryo, PMID 24457600